# cholecystokinin
KEGG ortholog K05226
Symbol: CCK

Pathways
- Neuroactive ligand-receptor interaction (map04080)
- Hormone signaling (map04081)
- Insulin secretion (map04911)
- Pancreatic secretion (map04972)

Functional classification
- KEGG Orthology (KO) > Brite Hierarchies > Protein families: signaling and cellular processes > Cytokines and neuropeptides
- Cytokines and neuropeptides > Neuropeptides > GPCR binding

Genes in model organisms
- Homo sapiens (human): CCK
- Mus musculus (house mouse): Cck
- Rattus norvegicus (rat): Cck
- Danio rerio (zebrafish): ccka

References
- Yoshida H et al. Cholecystokinin peptides stimulate pancreatic secretion by multiple signal transduction pathways. Am J Physiol 273:G735-47 (1997) PMID:9316479
- Guilloteau P et al. Gastrin, cholecystokinin and gastrointestinal tract functions in mammals. Nutr Res Rev 19:254-83 (2006) doi:10.1017/S0954422407334082
- Takahashi Y et al. Molecular cloning of the human cholecystokinin gene by use of a synthetic probe containing deoxyinosine. Proc Natl Acad Sci U S A 82:1931-5 (1985) PMID:3856870
